SynGO synapse annotation of Drd1
Organism: Mus musculus
Type: Gene Ontology causal activity model
Rationale: Fig.2: "Expression profiles of dopamine receptors in the striatum" - "In MSNs, the density of cell membrane-attached metal particles for D1R and D2R was comparably high in the soma, dendritic shaft, and dendritic spines (Fig. 2 A-C). In the neuropil, weak immunolabeling for D1R and D2R was also observed in terminals forming symmetric-but not asymmetric-synapses (Fig. 2C)." - Based on the known transmembrane topology of the protein, the "integral component of ... membrane" term was chosen.. Experimental description: "The dorsolateral portion of the striatum in adult male C57BL/6N, NL2-KO (Jackson Laboratory), CAST-KO (43), D1R-KO (44), and D2R-KO (45) mice (1-3 mo of age) was analyzed. "

Annotated activities:
1. activity of Drd1 [PMID 27035941]
   occurs in: postsynaptic membrane (part of glutamatergic synapse (part of striatum)) [PMID 27035941]

Gene products: Drd1